One carbon pool by folate in Natronomonas pharaonis
Subsystem of OptFlux repository model iOG654, a genome-scale metabolic model of Natronomonas pharaonis. It holds 6 reactions.
The model file names no subsystems; reactions are grouped by the subsystem or pathway that their identifiers have in BiGG, VMH, KEGG or MetaCyc, so a group may be only a fragment of its pathway.

reaction | equation | compartment | EC | gene rule | PMID
R01220: 1.5.1.5 | 5,10-Methylenetetrahydrofolate + NADP+ <-> 5,10-Methenyltetrahydrofolate + NADPH | intracellular | - | - | -
R02300: 2.1.2.10 | 5,10-Methenyltetrahydrofolate + H2O -> 5-Formyltetrahydrofolate + H+ | intracellular | - | - | -
R02301: 6.3.3.2 | ATP + 5-Formyltetrahydrofolate -> ADP + Orthophosphate + 5,10-Methenyltetrahydrofolate | intracellular | - | - | -
R01655: 3.5.4.9 | 5,10-Methenyltetrahydrofolate + H2O <-> 10-Formyltetrahydrofolate + H+ | intracellular | - | - | -
R00939: 5,6,7,8-Tetrahydrofolate:NADP+ oxidoreductase | Dihydrofolate + NADPH + H+ -> Tetrahydrofolate + NADP+ | intracellular | - | - | -
R02236: Dihydrofolate:NADP+ oxidoreductase | Dihydrofolate + NADP+ <-> Folate + NADPH + H+ | intracellular | - | - | -